Data on one enzyme class from the literature (BRENDA) (part 1 of 4)
Reaction: ATP + L-isoleucine + tRNAIle = AMP + diphosphate + L-isoleucyl-tRNAIle

Kohda, D.; Yokoyama, S; Miyazawa, T. Thermostable valyl-tRNA, isoleucyl-tRNA and methionyl-tRNA synthetases from an extreme thermophile Thermus thermophilus HB8. Protein structure and Zn2+ binding (1984), FEBS Lett., 174, 20-23.
Organisms: Thermus thermophilus, Thermus thermophilus HB8 / ATCC 27634 / DSM 579
Substrates and products: ATP + L-isoleucine + tRNAIle -> AMP + diphosphate + L-isoleucyl-tRNAIle [Thermus thermophilus, Thermus thermophilus HB8 / ATCC 27634 / DSM 579]
Metals and ions: Zinc (2 Zn2+ tightly bound) [Thermus thermophilus]
Subunits: monomer (1 * 129000, SDS-PAGE) [Thermus thermophilus]
Molecular weight: 115000 Da (HPLC gel filtration) [Thermus thermophilus]; 129000 Da (1 * 129000, SDS-PAGE) [Thermus thermophilus]

Goldgur, Y.; Safro, M. Aminoacyl-tRNA synthetases from Haloarcula marismortui: an evidence for a multienzyme complex in a procaryotic system (1994), Biochem. Mol. Biol. Int., 32, 1075-1083.
Organisms: Haloarcula marismortui
Subunits: More aggregation of aminoacyl-tRNA synthetases into a multienzyme complex

Norcum, M.T. Isolation and electron microscopic characterization of the high molecular mass aminoacyl-tRNA synthetase complex from murine erythroleukemia cells (1989), J. Biol. Chem., 264, 15043-15051.
Organisms: Mus musculus
Source tissue: erythroleukemia cell
Subunits: More high molecular mass aminoacyl-tRNA synthetase complex with a coherent structure that can be visualized by electron microscopy

Yanagisawa, T.; Lee, J.T.; Wu, H.C.; Kawakami, M. Relationship of protein structure of isoleucyl-tRNA synthetase with pseudomonic acid resistance of Escherichia coli (1994), J. Biol. Chem., 269, 24304-24309.
Organisms: Escherichia coli
Substrates and products: ATP + L-isoleucine + tRNAIle -> AMP + diphosphate + L-isoleucyl-tRNAIle
Inhibitors (-): pseudomonic acid (bifunctional inhibitor with characteristics of both isoleucine and ATP)
Variants: pseudomonic acid resistant mutant strain PS102

Glasfeld, E.; Landro, J.A.; Schimmel, P. C-terminal zinc-containing peptide required for RNA recognition by a class I tRNA synthetase (1996), Biochemistry, 35, 4139-4145.
Organisms: Escherichia coli
Substrates and products: ATP + L-isoleucine + tRNAIle -> AMP + diphosphate + L-isoleucyl-tRNAIle
Metals and ions: Zinc (required); Zinc (bound to a Cys4 cluster at the C-terminal end of the polypeptide)
KM: 0.00028 mM for ATP; 0.0036 mM for Ile
kcat: 80.4 s-1 for ATP (wild-type enzyme)

Jakubowski, H. Proofreading in trans by an aminoacyl-tRNA synthetase. A model for single site editing by isoleucyl-tRNA synthetase (1996), Nucleic Acids Res., 24, 2505-2510.
Organisms: Escherichia coli
Natural substrates and products: ATP + L-isoleucine + tRNAIle -> AMP + diphosphate + L-isoleucyl-tRNAIle (physiological function is Thr formation of Ile-tRNA and editing of inadvertently misactivated homocysteine)
Substrates and products: ATP + L-isoleucine + tRNAIle -> AMP + diphosphate + L-isoleucyl-tRNAIle; Ile-tRNAIle + 3-mercaptopropionate -> S-Isoleucyl-3-mercaptopropionate + tRNAIle; Ile-tRNAIle + cysteamine -> tRNAIle + isoleucylcysteamine; Ile-tRNAIle + cysteine -> tRNAIle + isoleucylcysteine (D- and L-isomer of Lys; product: D-isoleucylcysteine and L-isoleucylcysteine); Ile-tRNAIle + DTT -> Thioester of Ile and DTT + tRNAIle; Ile-tRNAIle + L-cysteine methyl ester -> tRNAIle + isoleucyl-L-cysteine methyl ester; Ile-tRNAIle + N-acetylcysteine -> S-isoleucyl-N-acetylcysteine + tRNAIle

Zhou, L.; Rosevear, P.R. Mutation of the carboxy terminal zinc finger of E. coli isoleucyl-tRNA synthetase alters zinc binding and aminoacylation activity (1995), Biochem. Biophys. Res. Commun., 216, 648-654.
Organisms: Escherichia coli
Substrates and products: ATP + L-isoleucine + tRNAIle -> AMP + diphosphate + L-isoleucyl-tRNAIle; Ile + ATP + enzyme/Ile-AMP-enzyme + diphosphate, isoleucine-dependent ATP-diphosphate exchange
Metals and ions: Zinc (2 enzyme bound zinc atoms per polypeptide chain)
KM: 0.0021 mM for tRNAIle (wild-type enzyme); 0.7 mM for ATP (wild-type enzyme); 1.3 mM for Ile (wild-type enzyme)
kcat: 3.1 s-1 for tRNAIle (wild-type enzyme); 104 s-1 for isoleucine (wild-type enzyme)
Variants: AIleRS (mutant enzymes IleRS(C922S) and AIleRS with replacement of Cys922 through Ala939 with a 33 amino acid peptide unable to bind zinc. Mutant enzymes have altered zinc binding and aminoacylation activity); IleRS(C922S) (mutant enzymes IleRS(C922S) and AIleRS with replacement of Cys922 through Ala939 with a 33 amino acid peptide unable to bind zinc. Mutant enzymes have altered zinc binding and aminoacylation activity)

Auld, D.S.; Schimmel., P. Switching recognition of two tRNA synthetases with an amino acid swap in a designed peptide (1995), Science, 267, 1994-1996.
Organisms: Escherichia coli
Substrates and products: ATP + L-isoleucine + tRNAIle -> AMP + diphosphate + L-isoleucyl-tRNAIle (the anticodon for methionine and isoleucine tRNAs differ by a single nucleotide, changing this nucleotide in an isoleucine tRNA is sufficient to change aminoacylation specificity to methionine)

Landro, J.A.; Schmidt, E.; Schimmel, P. Thiol ligation of two zinc atoms to a class I tRNA synthetase. Evidence for unshared thiols and role in amino acid binding and utilization (1994), Biochemistry, 33, 14213-14220.
Organisms: Escherichia coli
Substrates and products: ATP + L-isoleucine + tRNAIle -> AMP + diphosphate + L-isoleucyl-tRNAIle
Metals and ions: Zinc (a single zinc atom which is coordinated to ligands is contained in the catalytic domain, a second, functionally essential zinc is bound to ligands at the C-terminal end of the 939 amino acid polypeptide, the average zinc environment contains predominantly sulfur ligands with a Zn-S distance of 2.33 A)
KM: Km value of mutant enzynes with altered metal-binding sites; 0.00054 mM for ATP (wild-type enzyme); 0.0052 mM for Ile (wild-type enzyme)
kcat: 27.7 s-1 for isoleucine (wild-type enzyme)
Variants: mutant enzymes with altered metal-binding sites

Xu, B.; Trawick, B.; Krudy, G.A.; Phillips, R.M.; Zhou.L.; Rosevear, P.R. Probing the metal binding sites of E. coli isoleucyl-tRNA synthetase (1994), Biochemistry, 33, 398-402.
Organisms: Escherichia coli
Substrates and products: ATP + L-isoleucine + tRNAIle -> AMP + diphosphate + L-isoleucyl-tRNAIle; Ile + ATP + enzyme/Ile-AMP-enzyme + diphosphate, isoleucine-dependent ATP-diphosphate exchange
Metals and ions: Zinc (structural and catalytic role in aminoacylation); Zinc (2 tightly bound zinc atoms per active site)

Airas, R.K. Analysis of the isoleucyl-tRNA synthetase reaction by total rate equation. Magnesium and spermidine in the tRNA kinetics (1992), Eur. J. Biochem., 210, 451-454.
Organisms: Escherichia coli, Escherichia coli B / ATCC 11303
Substrates and products: ATP + L-isoleucine + tRNAIle -> AMP + diphosphate + L-isoleucyl-tRNAIle [Escherichia coli, Escherichia coli B / ATCC 11303]; Ile + ATP + enzyme/Ile-AMP-enzyme + diphosphate, isoleucine-dependent ATP-diphosphate exchange [Escherichia coli, Escherichia coli B / ATCC 11303]
Metals and ions: Mg2+ (at least 2 bound Mg2+ or spermidines required for the binding of tRNA to the enzyme) [Escherichia coli]
Activators (+): spermidine (at least 2 bound Mg2+ or spermidines required for binding of tRNA to the enzyme) [Escherichia coli]
Inhibitors (-): diphosphate (partly inhibits the binding of tRNA) [Escherichia coli]; tRNA (partly inhibits the binding of diphosphate) [Escherichia coli]

Schimmel, P.; Landro, J.A.; Schidt, E. Evidence for distinct locations for metal binding sites in two closely related class I tRNA synthetases (1993), J. Biomol. Struct. Dyn., 11, 571-581.
Organisms: Escherichia coli
Substrates and products: ATP + L-isoleucine + tRNAIle -> AMP + diphosphate + L-isoleucyl-tRNAIle
Metals and ions: Cobalt (cobalt-substituted enzyme is active); Zinc (contains 1.5-2 mol of Zn bound per mol of polypeptide)

Glasfeld, E.; Schimmel, P. Zinc-dependent tRNA binding by a peptide element within a tRNA synthetase (1997), Biochemistry, 36, 6739-6744.
Organisms: Escherichia coli
Substrates and products: ATP + L-isoleucine + tRNAIle -> AMP + diphosphate + L-isoleucyl-tRNAIle
Metals and ions: Zinc (zinc containing peptide at the C-terminus)

Racher, K.I.; Kalmar, G.B.; Borgford, T.J. Expression and characterization of a recombinant yeast isoleucyl-tRNA synthetase (1991), J. Biol. Chem., 266, 17158-17164.
Organisms: Saccharomyces cerevisiae
Substrates and products: ATP + L-isoleucine + tRNAIle -> AMP + diphosphate + L-isoleucyl-tRNAIle (enzyme has specificity for E. coli tRNAIle)
Inhibitors (-): pseudomonic acid (pseudomonic acid A: Saccharomyces cerevisiae enzyme is 10000 times less sensitive than Escherichia coli enzyme)
Cloning: expression in Escherichia coli

Englisch, U.; Englisch, S.; Markmeyer, P.; Schischkoff, J.; Sterbach, H.; Kratzin, H.; Cramer, F. Structure of the yeast isoleucyl-tRNA synthetase gene (ILS1). DNA-sequence, amino-acid sequence of the proteolytic peptides of the enzyme and comparison of the structure to those of other known aminoacyl-tRNA synthetases (1987), Biol. Chem. Hoppe-Seyler, 368, 971-979.
Organisms: Saccharomyces cerevisiae
Substrates and products: ATP + L-isoleucine + tRNAIle -> AMP + diphosphate + L-isoleucyl-tRNAIle

Jenal.U.; Rechsteiner, T.; Tan, P.Y.; Buhlmann, E.; Meile, L.; Leisinger, T. Isoleucyl-tRNA synthetase of Methanobacterium thermoautotrophicum Marburg. Cloning of the gene, nucleotide sequence, and localization of a base change conferring resistance to pseudomonic acid (1991), J. Biol. Chem., 266, 10570-10577.
Organisms: Methanothermobacter thermautotrophicus, Methanothermobacter thermautotrophicus Marburg / DSM 2133
Substrates and products: ATP + L-isoleucine + tRNAIle -> AMP + diphosphate + L-isoleucyl-tRNAIle [Methanothermobacter thermautotrophicus, Methanothermobacter thermautotrophicus Marburg / DSM 2133]
Inhibitors (-): pseudomonic acid [Methanothermobacter thermautotrophicus]
Variants: G590D (pseudomonic-acid resistant mutant MBT10, with a Gly590 to aspartic acid transition) [Methanothermobacter thermautotrophicus]

Charlier, J.; Grosjean, H. Isoleucyl-transfer ribonucleic acid synthetase from Bacillus stearothermophilus. Properties of the enzyme (1972), Eur. J. Biochem., 25, 163-174.
Organisms: Geobacillus stearothermophilus
Substrates and products: ATP + L-isoleucine + tRNAIle -> AMP + diphosphate + L-isoleucyl-tRNAIle (0.3% or less of the activity with isoleucine is measured with other amino acids); Ile + ATP + enzyme/Ile-AMP-enzyme + diphosphate, isoleucine-dependent ATP-diphosphate exchange
Metals and ions: Mg2+ (required); Mg2+ (at a concentration of ATP and diphosphate of 3 mM, the optimal Mg2+ concentration is 6-10 mM)
Specific activity: 254.5 µmol/min/mg
Molecular weight: 115000 Da (disc gel electrophoresis)
Temperature optimum: 45 °C (formation of isoleucyl-tRNA); 65 °C (isoleucine-dependent ATP-diphosphate exchange reaction)
Thermal stability: isoleucine, isoleucine + ATP and tRNA + Mg2+ protect against heat inactivation, some protection by high concentrations of valine; 60 °C (stable below)
Storage: -20°C

Grosjean, H.; Charlier, J. Comparative studies on the isoleucyl-tRNA synthetases from Bacillus stearothermophilus and Escherichia coli. II. The effect of magnesium ions in the transacylation reaction (1971), FEBS Lett., 18, 342-346.
Organisms: Escherichia coli, Geobacillus stearothermophilus
Substrates and products: ATP + L-isoleucine + tRNAIle -> AMP + diphosphate + L-isoleucyl-tRNAIle [Escherichia coli, Geobacillus stearothermophilus]
Metals and ions: Mg2+ (optimal concentration is 5-6 mM) [Geobacillus stearothermophilus]; Mg2+ (optimum at very low concentration (0.5-0.7 mM), slight inhibition at higher concentration) [Escherichia coli]

Steinmetz Kayne , M.; Cohn, M. Cation requirements of isoleucyl-tRNA synthetase from Escherichia coli (1972), Biochem. Biophys. Res. Commun., 46, 1285-1291.
Organisms: Escherichia coli
Substrates and products: ATP + L-isoleucine + tRNAIle -> AMP + diphosphate + L-isoleucyl-tRNAIle; Ile + ATP + enzyme/Ile-AMP-enzyme + diphosphate, isoleucine-dependent ATP-diphosphate exchange
Metals and ions: Ce3+ (activates); Dy3+ (activates); Eu3+ (activates); Gd3+ (activates); La3+ (activates); Mg2+ (activates isoleucyl-tRNA formation); Nd3+ (activates); Pr3+ (activates); Sm3+ (activates); Tb3+ (activates); Yb3+ (activates)
Activators (+): spermidine (activates)

Holler, E. Isoleucyl transfer ribonucleic acid synthetase of Escherichia coli B. Effects of magnesium and spermine on the amino acid activation reaction (1973), Biochemistry, 12, 1142-1149.
Organisms: Escherichia coli, Escherichia coli B / ATCC 11303
Substrates and products: ATP + L-isoleucine + tRNAIle -> AMP + diphosphate + L-isoleucyl-tRNAIle [Escherichia coli, Escherichia coli B / ATCC 11303]
Inhibitors (-): spermine (catalyzes ATP-diphosphate exchange, no inhibition of specific aminoacylation of tRNAIle) [Escherichia coli]

Durekovic, A.; Flossdorf, J.; Kula, M.R. Isolation and properties of isoleucyl-tRNA synthetase from Escherichia coli MRE 600 (1973), Eur. J. Biochem., 36, 528-533.
Organisms: Escherichia coli, Escherichia coli MRE 600
Substrates and products: ATP + L-isoleucine + tRNAIle -> AMP + diphosphate + L-isoleucyl-tRNAIle [Escherichia coli, Escherichia coli MRE 600]
Specific activity: 0.97 µmol/min/mg [Escherichia coli]
Subunits: monomer (1 * 103000, SDS-PAGE) [Escherichia coli]
Molecular weight: 102000 Da (sedimentation equilibrium measurement) [Escherichia coli]; 103000 Da (1 * 103000, SDS-PAGE) [Escherichia coli]
Storage: -15°C, 50% glycerol [Escherichia coli]

Carr, A.C.; Igloi, G.L.; Penzer, G.R.; Plumbridge, J.A. The effect of spermine anf Mg2+ on the catalytic mechanism of isoleucine:tRNA ligase (1975), Eur. J. Biochem., 54, 169-173.
Organisms: Escherichia coli, Escherichia coli B / ATCC 11303
Substrates and products: ATP + L-isoleucine + tRNAIle -> AMP + diphosphate + L-isoleucyl-tRNAIle [Escherichia coli, Escherichia coli B / ATCC 11303]
Metals and ions: Mg2+ (activates isoleucyl-tRNA formation) [Escherichia coli]; Mg2+ (synergistic effect with spermine) [Escherichia coli]; Mg2+ (enzyme-bound isoleucyl-AMP can be formed in the absence of Mg2+ and spermine) [Escherichia coli]

Wakagi, T.; Ohta, T.; Imahori, K. Studies on isoleucyl-tRNA synthetase of an extreme thermophile, Thermus thermophilus HB8 (1975), Agric. Biol. Chem., 39, 1573-1580.
Organisms: Thermus thermophilus, Thermus thermophilus HB8 / ATCC 27634 / DSM 579
Substrates and products: ATP + L-isoleucine + tRNAIle -> AMP + diphosphate + L-isoleucyl-tRNAIle [Thermus thermophilus, Thermus thermophilus HB8 / ATCC 27634 / DSM 579]; Ile + ATP + enzyme/Ile-AMP-enzyme + diphosphate, isoleucine-dependent ATP-diphosphate exchange [Thermus thermophilus, Thermus thermophilus HB8 / ATCC 27634 / DSM 579]
Metals and ions: Mg2+ (required) [Thermus thermophilus]; Mg2+ (optimal concentration is 10 mM) [Thermus thermophilus]
Inhibitors (-): K+ [Thermus thermophilus]; Na+ [Thermus thermophilus]
KM: 0.0001 mM for tRNAIle [Thermus thermophilus]
Specific activity: 73.8 µmol/min/mg [Thermus thermophilus]
Molecular weight: 115000 Da (gel filtration) [Thermus thermophilus]
pH optimum: 7.7 [Thermus thermophilus]
pH range: 6-8.8 (about 30% of maximal activity at pH 6.0 and 8.8) [Thermus thermophilus]
Temperature optimum: 62 °C (isoleucine-tRNA formation with E. coli tRNA) [Thermus thermophilus]; 75 °C (isoleucine tRNA formation with Thermus thermophilus tRNA) [Thermus thermophilus]; 80 °C (isoleucine dependent ATP-diphosphate exchange) [Thermus thermophilus]
Thermal stability: 77 °C (half-life is 15 min, inactivation is completely suppressed by addition of either E. coli or Thermus thermophilus tRNA) [Thermus thermophilus]
Storage: -20°C, 50% glycerol [Thermus thermophilus]
Purification: partial [Thermus thermophilus]

Hammer-Raber, B.; Rainey, P.M.; Holler, E. L-Isoleucyl-tRNA synthetase aus E. coli. pH-Abhängigkeit der Enzym-Substrat Komplexbildung (1976), Hoppe-Seyler's Z. Physiol. Chem., 357, 295.
Organisms: Escherichia coli
Substrates and products: ATP + L-isoleucine + tRNAIle -> AMP + diphosphate + L-isoleucyl-tRNAIle
pH optimum: pH-dependence of enzyme-substrate complex formation; 8.5

Moe, J.G.; Piszkiewicz, D. Purification of isoleucyl transfer ribonucleic acid synthetase by affinity chromatography on blue dextran-Sepharose (1976), FEBS Lett., 72(1), 147-150.
Organisms: Escherichia coli, Escherichia coli B / ATCC 11303
Substrates and products: ATP + L-isoleucine + tRNAIle -> AMP + diphosphate + L-isoleucyl-tRNAIle [Escherichia coli, Escherichia coli B / ATCC 11303]
Specific activity: 0.05 µmol/min/mg [Escherichia coli]

Freist, W.; von der Haar, F.; Faulhammer, H.; Cramer, F. Valyl-tRNA, isoleucyl-tRNA and tyrosyl-tRNA synthetase from baker's yeast. Substrate specificity with regard to ATP analogs and mechanism of the aminoacylation reaction (1976), Eur. J. Biochem., 66, 493-497.
Organisms: Saccharomyces cerevisiae
Substrates and products: ATP + L-isoleucine + tRNAIle -> AMP + diphosphate + L-isoleucyl-tRNAIle; Formycin 5'-triphosphate + isoleucine + tRNAIle -> ?; position 2,6,7,8,9,2' and 3' of ATP are important for catalytic action of isleucyl-tRNA synthetase; Tubercidin 5'-triphosphate + isoleucine + tRNAIle -> ?
KM: Km value of structural analogs of adenosine 5'-triphosphate in the aminoacylation reaction

Igarashi, K.; Eguchi, K.; Tanaka, M.; Hirose, S. Effect of polyamines on isoleucyl-tRNA formation by rat liver isoleucyl-tRNA synthetase (1978), Eur. J. Biochem., 82, 301-307.
Organisms: Rattus norvegicus
Substrates and products: ATP + L-isoleucine + tRNAIle -> AMP + diphosphate + L-isoleucyl-tRNAIle
Metals and ions: Mg2+ (in presence of 50 mM K+ and in absence of polyamines, the optimal Mg2+ concentration for Ile-tRNA formation is 1 mM, an increase in Mg2+ concentration markedly inhibits)
Activators (+): spermidine (in presence of 50 mM K+, addition of spermine prevents inhibitory effect of 1.5 mM Mg2+ or above. In presence of 200 mM K+, the addition of spermine stimulates isoleucyl-tRNA formation in presence of Mg2+, 0-5 mM)
Inhibitors (-): Mg2+ (in presence of 50 mM K+ and in absence of polyamines, the optimal Mg2+ concentration for Ile-tRNA formation is 1 mM, an increase in Mg2+ concentration markedly inhibits)
Specific activity: 0.00084 µmol/min/mg
Source tissue: liver

Hughes, J.; Mellows, G. Inhibition of isoleucyl-transfer ribonucleic acid synthetase in Escherichia coli by pseudomonic acid (1978), Biochem. J., 176, 305-318.
Organisms: Escherichia coli
Substrates and products: ATP + L-isoleucine + tRNAIle -> AMP + diphosphate + L-isoleucyl-tRNAIle
Inhibitors (-): Furanomycin; pseudomonic acid

Freist, W.; von der Haar, F.; Cramer, F. Isoleucyl-tRNA synthetase from baker's yeast (1981), Eur. J. Biochem., 119, 151-164.
Organisms: Saccharomyces cerevisiae
Reaction and mechanism: ATP + L-isoleucine + tRNAIle = AMP + diphosphate + L-isoleucyl-tRNAIle (mechanism of aminoacylation in absence of diphosphatase is ordered ter-ter, in presence of diphosphatase random bi-uni uni-bi ping-pong)
Substrates and products: ATP + L-isoleucine + tRNAIle -> AMP + diphosphate + L-isoleucyl-tRNAIle; Ile + ATP + enzyme/Ile-AMP-enzyme + diphosphate, isoleucine-dependent ATP-diphosphate exchange
Inhibitors (-): 3'-deoxyadenosine (i.e. cordycepin); 8-Aminoadenosine; 8-azidoadenosine 5'-triphosphate; purineriboside (i.e. nebularin)

Lazard, M.; Mirande, M.; Waller, J.P. Purification and characterization of the isoleucyl-tRNA synthetase component from the high molecular weight complex of sheep liver. A hydrophobic metalloprotein (1985), Biochemistry, 24, 5099-5106.
Organisms: Ovis aries
Substrates and products: ATP + L-isoleucine + tRNAIle -> AMP + diphosphate + L-isoleucyl-tRNAIle
Metals and ions: Zinc (contains 1 Zn2+ per polypeptide chain)
Inhibitors (-): 1,10-phenanthroline; 2,2'-bipyridyl
Specific activity: 0.06 µmol/min/mg
Source tissue: liver
Subunits: x * 139000, SDS-PAGE
Molecular weight: 139000 Da (x * 139000, SDS-PAGE); 200000 Da (gel filtration)

Kiener, A.; Rechsteiner, T.; Leisinger, T. Mutation to pseudomonic acid resistance of Methanobacterium thermoautotrophicum leads to an altered isoleucyl-tRNA synthetase (1986), FEMS Microbiol. Lett., 33, 15-18.
Organisms: Methanothermobacter thermautotrophicus, Methanothermobacter thermautotrophicus Marburg / DSM 2133
Substrates and products: ATP + L-isoleucine + tRNAIle -> AMP + diphosphate + L-isoleucyl-tRNAIle [Methanothermobacter thermautotrophicus, Methanothermobacter thermautotrophicus Marburg / DSM 2133]
Inhibitors (-): pseudomonic acid (wild-type enzyme strongly inhibited, pseudomonic acid-resistant mutant only marginally) [Methanothermobacter thermautotrophicus]
Variants: pseudomonic acid-resistant mutant [Methanothermobacter thermautotrophicus]

Freist, W.; Sternbach, H.; Cramer, F. Isoleucyl-tRNA synthetase from baker's yeast and from Escherichia coli MRE 600. Discrimination of 20 amino acids in aminoacylation of tRNAIle-C-C-A(3'NH2) (1987), Eur. J. Biochem., 169, 33-39.
Organisms: Escherichia coli, Escherichia coli MRE 600, Saccharomyces cerevisiae
Substrates and products: ATP + L-isoleucine + tRNAIle -> AMP + diphosphate + L-isoleucyl-tRNAIle [Escherichia coli, Saccharomyces cerevisiae, Escherichia coli MRE 600]; discrimination of 20 amino acids in aminoacylation of modified tRNAIle-C-C-A(3'NH2) [Escherichia coli, Saccharomyces cerevisiae, Escherichia coli MRE 600]

Crasto, C.F.; Forrest, A.K.; Karoli, T.; March, D.R.; Mensah, L.; O'Hanlon, P.J.; Nairn, M.R.; Oldham, M.D.; Yue, W.; Banwell, M.G.; Easton, C.J. Synthesis and activity of analogues of the isoleucyl tRNA synthetase inhibitor SB-203207 (2003), Bioorg. Med. Chem., 11, 2687-2694.
Organisms: Rattus norvegicus, Staphylococcus aureus, Staphylococcus aureus WCUH29
Natural substrates and products: ATP + L-isoleucine + tRNAIle -> AMP + diphosphate + L-isoleucyl-tRNAIle [Staphylococcus aureus, Rattus norvegicus, Staphylococcus aureus WCUH29]
Cofactors: ATP [Staphylococcus aureus, Rattus norvegicus]
Inhibitors (-): 7-[3-[(2S,3S)-2-amino-3-methyl-1-oxopentyl]amino]propanoyl-2,4a,5,6,7,7a-hexahydro-2-methyl-1H-cyclopenta[c]pyridine-4-carboxamide (derivative of SB-203207, 10% inhibition at 0.1 mM) [Rattus norvegicus]; 7-[4-[(2S,3S)-2-amino-3-methyl-1-oxopentyl]amino]butanoyl-2,4a,5,6,7,7a-hexahydro-2-methyl-1H-cyclopenta[c]pyridine-4-carboxamide (derivative of SB-203207, 18% inhibition at 0.1 mM) [Rattus norvegicus]; 7-[4-[(2S,3S)-2-amino-3-methyl-1-oxopentyl]amino]butanoyl-2,4a,5,6,7,7a-hexahydro-2-methyl-1H-cyclopenta[c]pyridine-4-carboxamide (derivative of SB-203207, 26% inhibition at 0.1 mM) [Staphylococcus aureus]; 7-[[(2S,3S)-2-amino-3-methyl-1-oxopentyl]amino]acetyloxy-2,4a,5,6,7,7a-hexahydro-2-methyl-1H-cyclopenta[c]pyridine-4-carboxamide (derivative of SB-203207, 17% inhibition at 0.1 mM) [Rattus norvegicus]; 7-[[(2S,3S)-2-amino-3-methyl-1-oxopentyl]amino]sulfonylacetyloxy-2,4a,5,6,7,7a-hexahydro-2-methyl-1H-cyclopenta[c]pyridine-4-carboxamide [Rattus norvegicus, Staphylococcus aureus]; 7-[[(2S,3S)-2-amino-3-methyl-1-oxopentyl]amino]sulfonylacetyloxy-2,4a,5,6,7,7a-hexahydro-2-methyl-1H-cyclopenta[c]pyridine-4-carboxylic acid methyl ester (derivative of SB-203207, 49% inhibition at 0.1 mM) [Rattus norvegicus]; 7-[[(2S,3S)-2-amino-3-methyl-1-oxopentyl]amino]sulfonylacetyloxy-2,4a,5,6,7,7a-hexahydro-2-methyl-1H-cyclopenta[c]pyridine-4-carboxylic acid methyl ester (derivative of SB-203207, 31% inhibition at 0.1 mM) [Staphylococcus aureus]; 7-[[(2S,3S)-2-amino-3-methyl-1-oxopentyl]amino]sulfonylacetyloxy-4,4a,5,6,7,7a-hexahydro-1-methyl-1H-cyclopenta[b]pyridine-3-carboxylic acid methyl ester (derivative of SB-203207, 46% inhibition at 0.1 mM) [Rattus norvegicus]; 7-[[(2S,3S)-2-amino-3-methyl-1-oxopentyl]amino]sulfonylacetyloxy-4,4a,5,6,7,7a-hexahydro-1-methyl-1H-cyclopenta[b]pyridine-3-carboxylic acid methyl ester (derivative of SB-203207, 34% inhibition at 0.1 mM) [Staphylococcus aureus]; 7-[[(S)-2-amino-1-oxo-5-thiahexyl]amino]sulfonylacetyloxy-2,4a,5,6,7,7a-hexahydro-2-methyl-1H-cyclopenta[c]pyridine-4-carboxamide (derivative of SB-203207, 31% inhibition at 0.1 mM) [Rattus norvegicus]; 7-[[(S)-2-amino-1-oxo-5-thiahexyl]amino]sulfonylacetyloxy-2,4a,5,6,7,7a-hexahydro-2-methyl-1H-cyclopenta[c]pyridine-4-carboxamide (derivative of SB-203207, 38% inhibition at 0.1 mM) [Staphylococcus aureus]; 7-[[(S)-2-amino-1-oxo-hexyl]amino]sulfonylacetyloxy-2,4a,5,6,7,7a-hexahydro-2-methyl-1H-cyclopenta[c]pyridine-4-carboxamide (derivative of SB-203207, 17% inhibition at 0.1 mM) [Rattus norvegicus]; 7-[[(S)-2-amino-1-oxo-hexyl]amino]sulfonylacetyloxy-2,4a,5,6,7,7a-hexahydro-2-methyl-1H-cyclopenta[c]pyridine-4-carboxamide (derivative of SB-203207, 46% inhibition at 0.1 mM) [Staphylococcus aureus]; 7-[[(S)-2-amino-3-methyl-1-oxobutyl]amino]sulfonylacetyloxy-2,4a,5,6,7,7a-hexahydro-2-methyl-1H-cyclopenta[c]pyridine-4-carboxylic acid methyl ester (derivative of SB-203207, 31% inhibition at 0.1 mM) [Rattus norvegicus]; 7-[[(S)-2-amino-3-methyl-1-oxobutyl]amino]sulfonylacetyloxy-2,4a,5,6,7,7a-hexahydro-2-methyl-1H-cyclopenta[c]pyridine-4-carboxylic acid methyl ester (derivative of SB-203207, 38% inhibition at 0.1 mM) [Staphylococcus aureus]; 7-[[(S)-2-amino-3-methyl-1-oxobutyl]amino]sulfonylacetyloxy-4,4a,5,6,7,7a-hexahydro-1-methyl-1H-cyclopenta[b]pyridine-3-carboxylic acid methyl ester (derivative of SB-203207, 33% inhibition at 0.1 mM) [Rattus norvegicus]; 7-[[(S)-2-amino-3-methyl-1-oxobutyl]amino]sulfonylacetyloxy-4,4a,5,6,7,7a-hexahydro-1-methyl-1H-cyclopenta[b]pyridine-3-carboxylic acid methyl ester (derivative of SB-203207, 10% inhibition at 0.1 mM) [Staphylococcus aureus]; 7-[[(S)-2-amino-3-methyl-1-oxopentyl]amino]sulfonylacetyloxy-4,4a,5,6,7,7a-hexahydro-1-methyl-1H-cyclopenta[b]pyridine-3-carboxylic acid methyl ester (derivative of SB-203207, 13% inhibition at 0.1 mM) [Rattus norvegicus]; 7-[[(S)-2-amino-3-methyl-1-oxopentyl]amino]sulfonylacetyloxy-4,4a,5,6,7,7a-hexahydro-1-methyl-1H-cyclopenta[b]pyridine-3-carboxylic acid methyl ester (derivative of SB-203207, 15% inhibition at 0.1 mM) [Staphylococcus aureus]
Inhibitors (-): 7-[[(S)-2-amino-4-methyl-1-oxopentyl]amino]sulfonylacetyloxy-2,4a,5,6,7,7a-hexahydro-2-methyl-1H-cyclopenta[c]pyridine-4-carboxylic acid methyl ester (derivative of SB-203207, 14% inhibition at 0.1 mM) [Rattus norvegicus]; diverse analogues of SB-203207 are not inhibitory, overview [Rattus norvegicus, Staphylococcus aureus]; SB-203207 (anti-infective agent, isolated from Streptomyces NCIMB 40513, analogous to the reaction intermediate) [Rattus norvegicus, Staphylococcus aureus]
Source tissue: liver [Rattus norvegicus]

Lee, J.; Kang, S.U.; Kim, S.Y.; Kim, S.E.; Kang, M.K.; Jo, Y.J.; Kim, S. Ester and hydroxamate analogues of methionyl and isoleucyl adenylates as inhibitors of methionyl-tRNA and isoleucyl-tRNA synthetases (2001), Bioorg. Med. Chem. Lett., 11, 961-964.
Organisms: Escherichia coli
Natural substrates and products: ATP + L-isoleucine + tRNAIle -> AMP + diphosphate + L-isoleucyl-tRNAIle
Substrates and products: ATP + L-isoleucine + tRNAIle -> AMP + diphosphate + L-isoleucyl-tRNAIle (the binding region of the adenine moiety contains a wide hydrophobic pocket large enough to afford three linear aromatic rings)
Cofactors: ATP
Inhibitors (-): ester analogues of isoleucyl adenylate (with or without cyclic substitutents at the adenine moiety); hydroxamate analogues of isoleucyl adenylate (with or without cyclic substitutents at the adenine moiety); inhibition mechanism and structural determinants
Application: molecular biology (enzyme is a target for receptor-guided inhibitor design)

Lee, J.; Kang, S.U.; Kim, S.Y.; Kim, S.E.; Job, Y.J.; Kim, S. Vanilloid and isovanilloid analogues as inhibitors of methionyl-tRNA and isoleucyl-tRNA synthetases (2001), Bioorg. Med. Chem. Lett., 11, 965-968.
Organisms: Escherichia coli
Natural substrates and products: ATP + L-isoleucine + tRNAIle -> AMP + diphosphate + L-isoleucyl-tRNAIle
Cofactors: ATP
Inhibitors (-): isoleucyl isovanilloids (e.g. the isovanillic hydroxamate and amide analogue); isoleucyl vanilloids (e.g. the vanillic hydroxamate with a phenolic hydoxyl at the para-position); the ribose of ATP/AMP can be substituted by its biosteres acyclic amide, hydroxamate, dihydroisooxazole, and dihydrooxazole, binding structure, overview

Enzyme: EC 6.1.1.5: isoleucine-tRNA ligase.
Class: Ligases > Forming carbon-oxygen bonds > Ligases forming aminoacyl-tRNA and related compounds
Synonyms: Isoleucyl-tRNA synthetase, Synthetase, isoleucyl-transfer ribonucleate, Isoleucyl-transfer RNA synthetase, Isoleucyl-transfer ribonucleate synthetase, Isoleucine-transfer RNA ligase, Isoleucine-tRNA synthetase, Isoleucine translase, IleRS, More, IRS, Isoleucine--tRNA ligase, Mupirocin resistance protein, isoleucyl tRNA synthetase, Ile-tRNA synthetase, ileS, EcIleRS, mt isoleucyl-tRNA synthetase, mt-IleRS, mitochondrial isoleucyl-tRNA synthetase, IARS2, ileS1, ileS2, SgIleRS, ScIleRS
BRENDA pathways: isoleucine metabolism
KEGG pathways: Aminoacyl-tRNA biosynthesis
MetaCyc pathways: tRNA charging
Kohda 1984, Protein: HB8 [Thermus thermophilus, Thermus thermophilus HB8 / ATCC 27634 / DSM 579]
Yanagisawa 1994, Protein: wild-type strain MC4100 and pseudomonic acid resistant mutant strain PS102
Zhou 1995, Protein: wild-type and mutant enzymes IleRS(C922S) and AIleRS, with replacement of Cys922 through Ala939 with a 33 amino acid peptide unable to bind zinc (AIleRS), mutant enzymes have altered zinc binding and aminoacylation activity
Landro 1994, Protein: wild-type and mutant enzymes with altered metal-binding sites
Airas 1992, Protein: B [Escherichia coli, Escherichia coli B / ATCC 11303]
Racher 1991, Protein: expression in Escherichia coli
Jenal.U.; Rechsteiner 1991, Protein: wild-type end pseudomonic-acid resistant mutant MBT10, with a Gly590 to aspartic acid transition [Methanothermobacter thermautotrophicus]
Holler 1973, Protein: B [Escherichia coli, Escherichia coli B / ATCC 11303]
Durekovic 1973, Protein: MRE600 [Escherichia coli, Escherichia coli MRE 600]
Carr 1975, Protein: K12; B [Escherichia coli]; B [Escherichia coli B / ATCC 11303]
Wakagi 1975, Protein: HB8 [Thermus thermophilus, Thermus thermophilus HB8 / ATCC 27634 / DSM 579]
Moe 1976, Protein: B [Escherichia coli, Escherichia coli B / ATCC 11303]
Kiener 1986, Protein: pseudomonic acid-resistant mutant [Methanothermobacter thermautotrophicus]
Freist 1987, Protein: MRE600 [Escherichia coli, Escherichia coli MRE 600]
Crasto 2003, Names used: IleRS [Staphylococcus aureus, Rattus norvegicus]; IRS [Staphylococcus aureus, Rattus norvegicus]; Isoleucine translase [Staphylococcus aureus, Rattus norvegicus]; Isoleucine--tRNA ligase [Staphylococcus aureus, Rattus norvegicus]; Isoleucine-transfer RNA ligase [Staphylococcus aureus, Rattus norvegicus]; Isoleucine-tRNA synthetase [Staphylococcus aureus, Rattus norvegicus]; Isoleucyl-transfer ribonucleate synthetase [Staphylococcus aureus, Rattus norvegicus]; Isoleucyl-transfer RNA synthetase [Staphylococcus aureus, Rattus norvegicus]; Isoleucyl-tRNA synthetase [Staphylococcus aureus, Rattus norvegicus]; Mupirocin resistance protein [Staphylococcus aureus, Rattus norvegicus]; Synthetase, isoleucyl-transfer ribonucleate [Staphylococcus aureus, Rattus norvegicus]
Lee 2001a, Names used: IleRS; IRS; Isoleucine translase; Isoleucine--tRNA ligase; Isoleucine-transfer RNA ligase; Isoleucine-tRNA synthetase; Isoleucyl-transfer ribonucleate synthetase; Isoleucyl-transfer RNA synthetase; Isoleucyl-tRNA synthetase; Mupirocin resistance protein; Synthetase, isoleucyl-transfer ribonucleate
Lee 2001b, Names used: IleRS; IRS; Isoleucine translase; Isoleucine--tRNA ligase; Isoleucine-transfer RNA ligase; Isoleucine-tRNA synthetase; Isoleucyl-transfer ribonucleate synthetase; Isoleucyl-transfer RNA synthetase; Isoleucyl-tRNA synthetase; Mupirocin resistance protein; Synthetase, isoleucyl-transfer ribonucleate